Caption: The mechanism of anaerobic microbial phenol degradation. The information used in designing this figure was retrieved from the MetaCyc Metabolic Pathway Database (Caspi et al., 2018) and Kyoto Encyclopedia of Genes and Genomes (KEGG) database (Kanehisa et al., 2023; Kanehisa and Goto, 2000), as well as from the study by Tomei et al. (2021). This image was created using Microsoft PowerPoint
Paper: Metabolic conversion of phenol to polyhydroxyalkanoate (PHA) for addressing dual environmental challenges: A review. Izzati Sabri, et al. Curr Res Microb Sci. 2025;8(NA). PMC11830346, F4
Pathway figure: Mechanism of anaerobic microbial phenol degradation
